AVO2 (SGD:S000004672)
GO-CAM causal activity model. Organism: Saccharomyces cerevisiae S288C.

Annotated activities:
- AVO2 has no recorded molecular function [no data found: GO_REF:0000015]
- AVO2 acts in regulation of cell growth [physical interaction: PMID 12408816]
- AVO2 acts in establishment or maintenance of actin cytoskeleton polarity [physical interaction: PMID 12408816]
Other statements:
- AVO2 (located in cytoplasm) [high throughput direct assay: PMID 11914276]
- AVO2 (located in cytosol) [high throughput direct assay: PMID 26928762]
- AVO2 (located in nucleus) [high throughput direct assay: PMID 26928762]
- AVO2 (part of TORC2 complex) [physical interaction: PMID 12408816]